Caption: Flowchart of the study. Figure orientation from top to bottom. a Blood was extracted from 520 healthy individuals on which (b) extensive immunophenotyping was performed and simultaneously (c) molecular inversion probe sequencing data was produced from the coding regions of 48 Interleukin-1 pathway-related genes. d The resulting cytokine production after stimulation was measured and log-transformed prior to analysis. e The identified variants were grouped over three different levels into sets based on gene-encoded protein function: I. Gene level, with 48 genes; II. Subpathway level, grouping genes into 6 subpathways that represent an immunological cascade in the IL-1-mediated inflammatory response; and III. Inflammatory level, with two groups that distinguish between pro- and anti-inflammatory roles of the respective gene-encoded proteins. f Variants within each set were appropriately weighed based on minor allele frequency (MAF), and common and rare variants were classified based on cohort allele frequency (AF) threshold of 5%. g Finally, variant analysis was performed by the Sequence Kernel Association Test (SKAT) on only common variants (I.SKAToC); common and rare variants combined (II.SKATjoint); and only rare variants using the best combination of the SKAT and burden test (III.SKATO)
Paper: Impact of rare and common genetic variation in the interleukin-1 pathway on human cytokine responses. Rosanne C. van Deuren, et al. Genome Med. 2021;13:94. PMC8145796, F1
Pathway figure: Impact of rare and common genetic variation in the interleukin-1 pathway on human cytokine responses
